Porphyrins
Rattus norvegicus, Comparative Toxicogenomics Database, MeSH D011166

Interactions in context:
- TSPO protein affects the transport of Porphyrins (PMID 11020479)
